Ligand: CDP840
Type: synthetic organic

Targets:
phosphodiesterase 4A [PDE4A] (inhibitor, inhibition, family selective; pKi 8.0; human; PMID 9631241)
phosphodiesterase 4B [PDE4B] (inhibitor, inhibition, family selective; pKi 8.1; human; PMID 9631241)
phosphodiesterase 4C [PDE4C] (inhibitor, inhibition, family selective; pKi 7.7; human; PMID 9631241)
phosphodiesterase 4D [PDE4D] (inhibitor, inhibition, family selective; pKi 8.1; human; PMID 9631241)